Reaction: Carboxylates (MNXM496984) + D-Amino-Acids (MNXM507461) = N-ACYL-D-AMINO-ACID (MNXM736208) + H2O (WATER)
Not balanced or not checked.
Compounds:
- Carboxylates (MNXM496984; seedM:cpd26675), CHO2*, charge 0, SMILES [*]C(=O)O[H]
- D-Amino-Acids (MNXM507461; seedM:cpd26810), C2H4NO2*, charge 0, SMILES [*][C@@H]([NH3+])C(=O)[O-]
- N-ACYL-D-AMINO-ACID (MNXM736208; seedM:cpd27572), C3H2NO3*2, charge -1, SMILES [*]C(=O)N[C@H]([*])C(=O)[O-]
- H2O (WATER; mnx:WATER), H2O, charge 0, SMILES [H]O[H]

The same reaction in each source database:
- ModelSEED: H2O + N-ACYL-D-AMINO-ACID = Carboxylates + D-Amino-Acids

Names: N-acyl-D-amino-acid deacylase
EC numbers: 3.5.1.81 (N-acyl-D-amino-acid deacylase)
Source identifiers: ModelSEED rxn48282
MetaNetX MNXR187903
